(2R,3R)-3,5-dihydroxy-2-(hydroxymethyl)-2,3-dihydropyran-4-one (cpd47238) in ModelSEED biochemistry

formula C6H8O5, charge 0, mass 160.126; SMILES O=C1C(O)=CO[C@H](CO)[C@H]1O; InChIKey CLDKGBMTBWSEPC-INEUFUBQSA-N

Synonyms: 1,5-anhydro-D-erythro-hex-1-en-3-ulose

MetaCyc CPD-25754

Formed in:
- 3''-dehydropuerarin <=> Daidzein + (2R,3R)-3,5-dihydroxy-2-(hydroxymethyl)-2,3-dihydropyran-4-one (rxn57042)
- 3'-dehydrocarminate <=> H+ + kermesate + (2R,3R)-3,5-dihydroxy-2-(hydroxymethyl)-2,3-dihydropyran-4-one (rxn59843)
- 3-dehydro-alpha-D-glucose => H2O + (2R,3R)-3,5-dihydroxy-2-(hydroxymethyl)-2,3-dihydropyran-4-one (rxn60613)